Compound: L-Idosamine
KEGG compound C21051
Also called: 2-Amino-2-deoxy-L-idopyranose

## Properties
  Formula: C6H13NO5
  Exact mass: 179.0794
  Mol weight: 179.17

## Cross-references
  PubChem: 254816276
